Caption: Pathway analysis of DMs related to other metabolic process. (A) Pantothenate and CoA biosynthesis, (B) aminoacyl–tRNA biosynthesis.
Paper: Antibacterial Activity and Mechanism of Linalool against Shewanella putrefaciens. Fengyu Guo, et al. Molecules. 2021 Jan;26(1):245. PMC7796449, F8
Pathway figure: DMs related to other metabolic process
